Caffeine: biotransformation pathway (enviPath, EAWAG-BBD)

Caffeine (1,3,7-trimethylxanthine) is found naturally in coffee, tea and cocoa and used as a food and drug additive. When ingested by humans, caffeine stimulates the central nervous system, elevates blood pressure, increases metabolic rate, and acts as a diuretic ([http://www.ncbi.nlm.nih.gov/pubmed/16507475|Higdon and Frei, 2006]). Caffeine consumption may reduce the risk of Parkinson`s disease. However, adverse reactions to caffeine consumption can include anxiety, insomnia, heart palpitations, abdominal pain, and nausea, and high caffeine intake has been linked with increased risk of osteoporosis and complications in pregnancy ([http://www.ncbi.nlm.nih.gov/pubmed/17009088|Dash and Gummadi, 2006]). Caffeine is also mildly addictive. Withdrawal symptoms can include headache, fatigue, depressed mood, difficulty concentrating, irritability, nausea, and muscle pain ([http://www.ncbi.nlm.nih.gov/pubmed/16507475|Higdon and Frei, 2006]). Coffee pulp, a waste product produced during coffee processing, is a major pollutant in water bodies near coffee plants. Despite the fact that it is high in nutrients, it cannot be used as animal feed due to the high levels of caffeine and other unwanted compounds ([http://www.ncbi.nlm.nih.gov/pubmed/10959086|Pandey et al., 2000]). Solvents commonly used to produce caffeine-free products are either very expensive to use or toxic ([http://www.ncbi.nlm.nih.gov/pubmed/17009088|Dash and Gummadi, 2006]). However, a number of bacterial and fungal strains capable of degrading caffeine have been identified ([http://www.ncbi.nlm.nih.gov/pubmed/14977550|Mazzafera, 2004]). There are multiple possible pathways depending on the genus, species and strain of organism degrading the caffeine. In the bacteria Psuedomonas putida and Serratia marcescens, the major pathway is through theobromine to 7-methylxanthine to xanthine ([http://www.ncbi.nlm.nih.gov/pubmed/14977550|Mazzafera, 2004]). Minor branches produce methyluric acids; it has been proposed that these degrade to uric acid ([http://www.ncbi.nlm.nih.gov/pubmed/17009088|Dash and Gummadi, 2006]), but this has not been confirmed. Another bacterial pathway, found in Rhodococcus and Klebsiella spp., requires oxidation to yield 1,3,7-trimethyluric acid ([http://www.ncbi.nlm.nih.gov/pubmed/9705852|Madyastha and Sridhar, 1998]). Caffeine can also be degraded via alternative pathways found in several fungal and one bacterial species.